Organism: Escherichia coli K-12 MG1655
General function: transcription, DNA-templated
Specific function: Belongs to an operon involved in alkylphosphonate uptake and C-P lyase. Exact function not known. By similarity could be a transcriptional regulator.

Gene Ontology
Function: DNA binding; organic phosphonate transport; sequence-specific DNA binding transcription factor activity; transcription, DNA-templated

Protein: Probable transcriptional regulator PhnF (phnF, b4102, UniProt P16684)